Pathway figure: Interplay between O-GlcNAcylation and protein phosphorylation
Paper: O-GlcNAc Modification: Friend or Foe in Diabetic Cardiovascular Disease. Udayakumar Karunakaran, et al. Korean Diabetes J. 2010 Aug;34(4):211-219. PMC2932889, F1
Text mining of the figure suggests these Homo sapiens genes: AZU1, HDLBP, SLBP, STAM2, HEBP1, OGA, OGT, EOGT, POMGNT1, POMGNT2

Caption: Interplay between O-GlcNAcylation and protein phosphorylation. (A) O-GlcNAc modification is strongly dependent on the concentration of UDP-GlcNAc produced by the hexosamine biosynthetic pathway (HBP). OGT uses UDP-GlcNAc as a substrate for GlcNAcylation on protein serine and threonine residues. O-GlcNAcase (OGA) removes the O-GlcNAc moiety from O-GlcNAc-modified proteins. PUGNAC inhibits the activity of O-GlcNAcase. (B) O-GlcNAc modification is analogous to protein phosphorylation/dephosphorylation. Interplay between GlcNAcylation and phosphorylation can affect the activities or stabilities of the proteins, and both processes can occur on the same protein at proximal sites.
